EC 4.2.1.106, bile-acid 7alpha-dehydratase (SABIO-RK enzyme)
Other names: 7alpha,12alpha-dihydroxy-3-oxochol-4-enoate hydro-lyase (12alpha-hydroxy-3-oxochola-4,6-dienoate-forming); 7alpha,12alpha-dihydroxy-3-oxochol-4-enoate hydro-lyase
Class: Lyases > Carbon-oxygen lyases > Hydro-lyases

Reactions measured:
- 7alpha,12alpha-Dihydroxy-3-oxochol-4-enoate <-> H2O + 12alpha-Hydroxy-3-oxochola-4,6-dienoate